Organism: Saccharomyces cerevisiae S288C
Source: YHTP2008, clusters from affinity purification and mass spectrometry

Subunits:
JIP5
LUG1
NOP53
SLM1

Related known complex: TORC 2 Complex

Complex: High-throughput cluster 119